Pathway figure: Pathogenic roles of GD T cells in RA
Paper: Exploring the role of unconventional T cells in rheumatoid arthritis. Tangqing Xu, et al. Front Immunol. 2025;16(NA). PMC12405185, F3
Text mining of the figure suggests these Homo sapiens genes: CD28, CD1D, CCR5, CXCR3

Caption: Pathogenic roles of γδ T cells in RA. This figure illustrates the multifaceted contributions of γδ T cells to synovial inflammation and bone destruction in RA. Distinct subsets of γδ T cells play divergent roles: Vδ1+ T cells engage in antigen presentation via CD1d and EPCR, while Vγ9Vδ2+ T cells promote IL-17 production, which induces RANKL expression in FLS and osteoblasts, thereby facilitating osteoclast differentiation and bone resorption. Vδ2+ T cells also upregulate chemokine receptors CCR5 and CXCR3 through the TNF-α/NF-κB pathway, enhancing their recruitment into inflamed joints. Upon CD3/CD28 co-stimulation, γδ T cells secrete IFN-γ, which can counteract bone resorption, highlighting their context-dependent regulatory potential. Additionally, γδ T cells influence neutrophil function; their depletion enhances neutrophil-derived IL-27 production, which negatively regulates RA severity. These mechanisms underscore the dual inflammatory and regulatory roles of γδ T cells in RA pathogenesis
